Pathway: L-methionine biosynthesis via de novo pathway
Organism: Campylobacter jejuni subsp. jejuni serotype O:6 (strain 81116 / NCTC 11828)

Class: Amino-acid biosynthesis

Sub-pathway: L-methionine from L-homocysteine (MetE route)
Step 1 of 1: 5-methyltetrahydropteroyltriglutamate--homocysteine methyltransferase, gene metE (C8J_1145), UniProt A8FMQ7, EC 2.1.1.14
  5-methyltetrahydropteroyltri-L-glutamate + L-homocysteine = tetrahydropteroyltri-L-glutamate + L-methionine [RHEA:21196]
  Cofactors: Zn(2+)
  Function: Catalyzes the transfer of a methyl group from 5-methyltetrahydrofolate to homocysteine resulting in methionine formation.
  Evidence for the pathway: by sequence model
